Pathway figure: TGFB signalling is triggered through BMP or TGFB ligands
Paper: SMADS-Mediate Molecular Mechanisms in Sjögren’s Syndrome. Margherita Sisto, et al. Int J Mol Sci. 2021 Mar;22(6):3203. PMC8004153, F1
Text mining of the figure suggests these Homo sapiens genes: TGFBR1, TGFBR3, SMAD7, SMAD6, SMURF1, SMAD2, SMAD3, SMURF2, SMAD5, SMAD1, SMAD4

Caption: TGF-β signalling is triggered through BMP or TGF-β ligands. Ligands bind the TGF-β receptor II (TGF-βR-II) which recruits and phosphorylates TGF-β receptor I (TGF-βR-I). In the TGF-β signalling pathway, TGF-βR-I phosphorylates the SMAD2 and 3, or SMAD1, 5, and 8. The cofactor SMAD4 forms a heterotrimeric complex with SMAD2/3 and SMAD1/5/8. Activated SMAD complex, translocate into the nucleus interacting with transcription factors and modulating or repressing the gene transcription. Feedback regulation is mediated by inhibitory SMAD 6/7. Both SMAD6 and SMAD7 are in turn induced by TGF-β receptors and regulated through the help of SMAD ubiquitination regulatory factors (Smurfs) 1 and 2.
